N-acetylgalactosamine-6-O-sulfatase (gene (GENBANK) ARYLSULFATASE A PRECURSOR (ASA), UniProt Q8A2H2, HMDBP13960)

Organism: Bacteroides thetaiotaomicron VPI-5482
EC: 3.1.6.-
Specific function: Exosulfatase involved in the degradation of the glycosaminoglycans (GAGs) chondroitin sulfate (CS) and dermatan sulfate (DS). Catalyzes the hydrolysis of the 6-sulfate groups of the N-acetyl-D-galactosamine 6-sulfate units (PubMed:25002587). GAG-specific sulfatases play a key role in the persistence of the major human gut symbiont B.thetaiotaomicron in the host gastrointestinal tract (PubMed:25002587).
Domains: Sulfatase (PF00884), DUF4994 (PF16385)

Gene Ontology
Molecular function: sulfuric ester hydrolase activity

References
PMID 19321416, PMID 12663928, PMID 25002587